The Channel-forming ε-toxin (ε-toxin) Family (TC 1.C.5)
=======================================================

Transporter Classification Database family. Class 1: Channels/Pores; subclass 1.C: Pore-Forming Toxins (Proteins and Peptides). Superfamily: Aerolysin Superfamily.

The ε-toxin family consists of ε-toxin produced by Clostridium perfringens types B and D, which are responsible for a rapidly fatal enterotoxemia in sheep and other animals, as well as the mosquitocidal toxins, Mtx2 and Mtx3, produced by Bacillus sphaericus. These proteins are synthesized as relatively inactive prototoxins which are converted to active mature toxins by proteolytic removal of basic N-terminal peptides. ε-toxin increases intestinal and kidney cell permeability, forming a membrane complex of about 155 kDa which promotes efflux of intracellular K+ from target animal cells. The asymmetric pore complex (Nestorovich et al., 2010) is permeable to propidium ions and forms preferentially in the apical rather than the basolateral membrane (Petit et al., 2003). The mechanism of action of the mosquitocidal toxin is not known, but as these proteins are 20 to 27% identical to the ε-toxin of C. perfringens, they presumably function by a similar mechanism.

A 120-residue region of the ε-toxin of Clostridium perfringens (TC #1.C.5.1.1) shows significant sequence similarity to the pore-forming region of the pesticidal crystal protein Cry15Aa (insecticidal δ-endotoxin CryXVA(a)), and the first 77 residues of the epsilon toxin show sequence similarity with the first 82 residues of the beta-2 toxin of C. perfringens (TC #1.C.69). Cry15Aa is not demonstrably homologous to members of the channel-forming δ-endotoxin insecticidal crystal protein (ICP) family (TC #1.C.2). ε-toxin consists of a beta-barrel of 14 amphipatic beta strands (Popoff, 2011). The evidence presented by Knapp et al. (2009) suggests that the Aerolysin and RTX superfamilies may be distantly related.

ε-toxin (ETX) acts by heptamer formation and rapid permeabilization of target cell membranes for monovalent ions with later entry of calcium. Knapp et al. (2009) compared the primary structure of ETX with that of the channel-forming stretches of a variety of binding components of A-B-types of toxins such as Anthrax protective antigen (PA), C2II of C2-toxin and Ib of Iota-toxin and found homology to amino acids 151-180 of ETX. Site-directed mutagenesis of amino acids within the putative channel-forming domain resulted in changes of cytotoxicity and effects on channel characteristics in lipid bilayer experiments including changes in selectivity and partial channel block by methanethiosulfonate (MTS) reagents and antibodies against His(6)-tags from the trans-side of the lipid bilayer membranes.

The generalized transport reaction probably catalyzed by ε-toxin family members is:

Small solutes (in) small solutes (out)